Curated chemical-gene interactions, Comparative Toxicogenomics Database
Organism: Homo sapiens

The compound results in decreased activity of protein:
- KCNH2 (PMID 12695533)

Interactions in context:
- the compound inhibits the reaction [Lipopolysaccharides results in increased expression of IL6 protein] (PMID 9004165)
- KCNH2 gene SNP affects the susceptibility to the compound (PMID 12695533)
- the compound inhibits the reaction [Lipopolysaccharides results in increased expression of TNF protein] (PMID 9004165)

Compound: vesnarinone (MeSH C041667)
